MNXR203977: reaction in the MetaNetX namespace

Reaction: CO2 + 3-Oxotetradecanoyl-[acyl-carrier protein] + acyl carrier protein = Dodecanoyl-ACP (n-C12:0ACP) + Malonyl-[acyl-carrier protein]
Not balanced or not checked.

The same reaction in each source database:
- VMH 3OAS140: h + Malonyl-[acyl-carrier protein] + Dodecanoyl-ACP (n-C12:0ACP) => Carbon dioxide + acyl carrier protein + 3-Oxotetradecanoyl-[acyl-carrier protein]
